Slit1 (MGI:MGI:1315203)
GO-CAM causal activity model. Organism: Mus musculus.

Annotated activities:
- Slit1 has Roundabout binding [physical interaction: PMID 10433822]
- Slit1 acts causally upstream of or within retinal ganglion cell axon guidance (occurs in brain; occurs in retinal ganglion cell) [genetic interaction: PMID 11804570]
- Slit1 acts causally upstream of or within retinal ganglion cell axon guidance (occurs in optic chiasma; occurs in retinal ganglion cell) [genetic interaction: PMID 11804570]
- Slit1 acts causally upstream of or within axon guidance [genetic interaction: PMID 12051827]
- Slit1 acts causally upstream of or within nuclear migration [direct assay: PMID 12051827]
- Slit1 acts causally upstream of or within neuron projection morphogenesis [genetic interaction: PMID 11804571]
- Slit1 acts causally upstream of or within axon guidance (occurs in spinal cord) [genetic interaction: PMID 15091338]
- Slit1 acts causally upstream of or within axonogenesis [mutant phenotype: PMID 12097499]
- Slit1 acts causally upstream of or within tangential migration from the subventricular zone to the olfactory bulb [mutant phenotype: PMID 14960623]
- Slit1 acts causally upstream of or within olfactory bulb development [genetic interaction: PMID 12097499]
- Slit1 acts causally upstream of or within telencephalon cell migration [genetic interaction: PMID 14960623]
- Slit1 acts causally upstream of or within negative chemotaxis [mutant phenotype: PMID 12097499]
- Slit1 acts causally upstream of or within retinal ganglion cell axon guidance [mutant phenotype: PMID 16885222]
- Slit1 acts causally upstream of or within dorsal/ventral axon guidance [genetic interaction: PMID 11804571]
- Slit1 has signaling receptor binding [author statement supported by traceable reference: PMID 12954717]
Other statements:
- Slit1 (located in extracellular region) [direct assay: PMID 12954717]